# Enolase (gene ENO, UniProt A7ZFN1, HMDBP13132); also called 2-phospho-D-glycerate hydro-lyase, 2-phosphoglycerate dehydratase

Organism: Campylobacter concisus 13826
EC: 4.2.1.11
Specific function: Catalyzes the reversible conversion of 2-phosphoglycerate into phosphoenolpyruvate. It is essential for the degradation of carbohydrates via glycolysis.
Domains: Enolase_C (PF00113), Enolase_N (PF03952)

## Pathways
Biosynthesis of amino acids (map01230); Biosynthesis of secondary metabolites (map01110); Carbon metabolism (map01200); glycolysis; Glycolysis / Gluconeogenesis (map00010); Methane metabolism (map00680); Microbial metabolism in diverse environments (map01120); RNA degradation (map03018)

## Gene Ontology
Biological process: glycolysis
Cellular component: cell surface; extracellular region; phosphopyruvate hydratase complex
Molecular function: magnesium ion binding; phosphopyruvate hydratase activity